STAT signaling in mammary gland differentiation, cell survival and tumorigenesis
STAT signaling in mammary gland differentiation, cell survival and tumorigenesis. S Haricharan, et al. Mol Cell Endocrinol. ;382(1):10.1016/j.mce.2013.03.014. PMC3748257, F2

The various stages during breast tumor development and progression are depicted along a single duct, going from normal epithelium, through hyperplasia, DCIS, tumor and finally tumor growth and metastasis. STAT1, which is probably activated by interferons, is a tumor suppressor. However, STAT1 also promotes tumor resistance to therapy by suppressing the DNA damage response (DDR) pathway. STAT6, which is activated by IL-4, induces the differentiation of T-helper type 2 cells, which promotes tumor establishment and metastasis.

Candidate Homo sapiens genes, from OCR of the figure and alias matching: MUC1, STAT1, STAT6
